Pathway: lipoprotein biosynthesis (N-acyl transfer)
Organism: Chlamydia pneumoniae (Chlamydophila pneumoniae)

Class: Protein modification

Member: Apolipoprotein N-acyltransferase, gene lnt (CPn_0653), UniProt Q9Z7Q1, EC 2.3.1.269
  N-terminal S-1,2-diacyl-sn-glyceryl-L-cysteinyl-[lipoprotein] + a glycerophospholipid = N-acyl-S-1,2-diacyl-sn-glyceryl-L-cysteinyl-[lipoprotein] + a 2-acyl-sn-glycero-3-phospholipid + H(+) [RHEA:48228]
  Location: Cell inner membrane; Multi-pass membrane protein
  Function: Catalyzes the phospholipid dependent N-acylation of the N-terminal cysteine of apolipoprotein, the last step in lipoprotein maturation.
  Evidence for the pathway: by sequence model
